Curated chemical-gene interactions, Comparative Toxicogenomics Database
Organism: Mus musculus

The compound results in decreased expression of mRNA:
- Acsl3, Actg1, Aldh18a1, Alk, Ank3, Ap3m2, Aplp1, Apoc1, Atp2b2, Bid, Bpnt1, Bptf, Cacna1b, Cherp, Cntfr, Cntnap5a, Cox15, Cpne6, Cpt1c, Crim1, Cspg5, Dctn1, Dlg4, Doc2a, Dpysl2, Dpysl5, Efnb3, Elavl3, Ephb1, Fgf11, Grm2, Hk1, Hk2, Igsf8, Ina, Letm1, Limk1, Lmtk2, Lrch4, Mab21l2, Map1b, Mul1, Mylip, Nav1, Ncam1, Ndufa10, Nfasc, Nkx2-2, Nlgn2, Nlgn3, Nos1ap, Nrp2, Nrxn2, Nsf, Oxa1l, Phyh, Plxna4, Pou4f1, Ppfia3, Ptprf, Ret, Sema4a, Sema4d, Sema4f, Sema5a, Sema5b, Sema6a, Sema6b, Shank3, Sigmar1, Slc25a44, Slc7a5, Slit3, Sptb, Sptbn1, Stat3, Syn1, Syn2, Syn3, Syt1, Tnr, Tomm34, Tomm40, Trpc5, Unc13a, Zfp423 (PMID 21673326)
- Amot, Bcl2, Jun, Vegfa (PMID 27117976)
- Il6 (PMID 28500787)
- Nes (PMID 23220036)

The compound results in increased expression of mRNA:
- Acsl4, Atp5mf, Atp5mg, Atp5pd, Cdk5rap1, Ces5a, Cntnap5c, Cox6c, Cox7a2, Cox7a2l, Cox7b, Cyb5a, Fgf14, Fis1, Maoa, Mff, Mgst1, Mtarc2, Mtx2, mt-Nd3, Ndufa1, Ndufa12, Ndufa13, Ndufa2, Ndufa3, Ndufa5, Ndufa6, Ndufb11, Ndufb2, Ndufb3, Ndufb4, Ndufb5, Ndufb6, Ndufb8, Ndufb9, Ndufc2, Ndufs4, Ndufs6, Ndufv2, Nlgn1, Nrxn1, Ophn1, Pam16, Pon2, Sema3a, Slc25a14, Slc25a16, Snapin, Surf1, Tenm1, Timm10, Timm8a1, Timm8b, Tomm20, Tomm22, Uqcrc2, Uqcrh, Vdac3, Vps13a (PMID 21673326)
- Ache, Afp, Kdr, Myh6, Nanog, Nefm, Pou5f1 (PMID 23220036)
- Ccl2, Il1b, Osm, Tnf (PMID 28500787)
- Pnpla6 (PMID 25137620)

The compound results in decreased activity of protein:
- Ache, Bche (PMID 16978018)
- Mgll, Nceh1 (PMID 16449251)
- Apeh (PMID 15888665)
- Ces1c (PMID 22209767)
- Cnr1 (PMID 12243867)
- Faah (PMID 11350214)
- Pnpla6 (PMID 23220036)

The compound results in increased activity of protein:
- Casp3, Trp53 (PMID 22634143)
- Ache (PMID 21673326)
- Tgm2 (PMID 32749514)

The compound affects the expression of mRNA:
- Afp, Kdr, Nefm, Nes (PMID 25137620)

The compound binds to protein:
- Apeh, Ces1g (PMID 31872761)
- Nceh1 (PMID 16978018)
- Trf (PMID 18930948)

The compound results in decreased expression of protein:
- Gap43, Nefh (PMID 21704052)
- Reln (PMID 27364165)

The compound analog results in decreased activity of protein:
- Mgll, Nceh1 (PMID 16449251)

Interactions in context:
- ACHE results in decreased susceptibility to the compound (PMID 21783513)
- Corticosterone inhibits the reaction [the compound results in decreased activity of ACHE protein] (PMID 28500787)
- NCEH1 protein inhibits the reaction [the compound results in decreased activity of ACHE protein] (PMID 16978018)
- PON1 protein affects the reaction [the compound results in increased activity of ACHE protein] (PMID 21673326)
- PON1 protein affects the reaction [the compound results in decreased expression of ACSL3 mRNA] (PMID 21673326)
- PON1 gene polymorphism affects the susceptibility to [the compound affects the expression of ACSL4 mRNA] (PMID 21673326)
- PON1 protein affects the reaction [the compound results in decreased expression of ALDH18A1 mRNA] (PMID 21673326)
- PON1 protein affects the reaction [the compound results in decreased expression of ANK3 mRNA] (PMID 21673326)
- PON1 protein affects the reaction [the compound results in decreased expression of AP3M2 mRNA] (PMID 21673326)
- PON1 protein affects the reaction [the compound results in decreased expression of APLP1 mRNA] (PMID 21673326)
- PON1 protein affects the reaction [the compound results in decreased expression of APOC1 mRNA] (PMID 21673326)
- PON1 gene mutant form affects the susceptibility to [the compound affects the expression of ARX mRNA] (PMID 21673326)
- PON1 protein affects the reaction [the compound affects the expression of ATP2B2 mRNA] (PMID 21673326)
- PON1 protein affects the reaction [the compound results in decreased expression of ATP2B2 mRNA] (PMID 21673326)
- PON1 protein affects the reaction [the compound results in increased expression of ATP5MF mRNA] (PMID 21673326)
- PON1 protein affects the reaction [the compound results in increased expression of ATP5MG mRNA] (PMID 21673326)
- PON1 protein affects the reaction [the compound results in increased expression of ATP5PD mRNA] (PMID 21673326)
- PON1 protein affects the reaction [the compound results in decreased expression of BID mRNA] (PMID 21673326)
- PON1 protein affects the reaction [the compound results in decreased expression of BPTF mRNA] (PMID 21673326)
- PON1 protein affects the reaction [the compound results in decreased expression of CACNA1B mRNA] (PMID 21673326)
- [Corticosterone co-treated with the compound] results in increased expression of CCL2 mRNA (PMID 29846716)
- Corticosterone promotes the reaction [the compound results in increased expression of CCL2 mRNA] (PMID 28500787)
- PON1 gene mutant form affects the susceptibility to [the compound affects the expression of CES2 mRNA] (PMID 21673326)
- PON1 gene mutant form affects the susceptibility to [the compound affects the expression of CES2A mRNA] (PMID 21673326)
- PON1 protein affects the reaction [the compound results in increased expression of CES5A mRNA] (PMID 21673326)
- PON1 protein affects the reaction [the compound results in decreased expression of CHERP mRNA] (PMID 21673326)
- PON1 protein affects the reaction [the compound affects the expression of CHRNB4 mRNA] (PMID 21673326)
- the compound inhibits the reaction [CP 55244 binds to CNR1 protein] (PMID 12243867)
- PON1 protein affects the reaction [the compound results in decreased expression of CNTFR mRNA] (PMID 21673326)
- PON1 protein affects the reaction [the compound results in decreased expression of CNTNAP5A mRNA] (PMID 21673326)
- PON1 protein affects the reaction [the compound results in decreased expression of COX15 mRNA] (PMID 21673326)
- PON1 protein affects the reaction [the compound results in increased expression of COX6C mRNA] (PMID 21673326)
- PON1 protein affects the reaction [the compound results in increased expression of COX7A2 mRNA] (PMID 21673326)
- PON1 protein affects the reaction [the compound results in increased expression of COX7A2L mRNA] (PMID 21673326)
- PON1 protein affects the reaction [the compound results in increased expression of COX7B mRNA] (PMID 21673326)
- PON1 protein affects the reaction [the compound results in decreased expression of CPNE6 mRNA] (PMID 21673326)
- PON1 protein affects the reaction [the compound results in decreased expression of CPT1C mRNA] (PMID 21673326)
- PON1 protein affects the reaction [the compound results in decreased expression of CRIM1 mRNA] (PMID 21673326)
- PON1 protein affects the reaction [the compound results in increased expression of CYB5A mRNA] (PMID 21673326)
- PON1 protein affects the reaction [the compound results in decreased expression of DCTN1 mRNA] (PMID 21673326)
- PON1 protein affects the reaction [the compound results in decreased expression of DLG4 mRNA] (PMID 21673326)
- PON1 protein affects the reaction [the compound results in decreased expression of DOC2A mRNA] (PMID 21673326)
- PON1 protein affects the reaction [the compound results in decreased expression of DPYSL5 mRNA] (PMID 21673326)
- PON1 protein affects the reaction [the compound results in decreased expression of EPHB1 mRNA] (PMID 21673326)
- PON1 protein affects the reaction [the compound results in increased expression of FGF14 mRNA] (PMID 21673326)
- PON1 protein affects the reaction [the compound results in increased expression of FIS1 mRNA] (PMID 21673326)
- PON1 gene mutant form affects the susceptibility to [the compound affects the expression of FOXG1 mRNA] (PMID 21673326)
- PON1 protein affects the reaction [the compound affects the expression of GRM2 mRNA] (PMID 21673326)
- PON1 protein affects the reaction [the compound results in decreased expression of GRM2 mRNA] (PMID 21673326)
- PON1 gene mutant form affects the susceptibility to [the compound affects the expression of GRM4 mRNA] (PMID 21673326)
- PON1 protein affects the reaction [the compound affects the expression of GSTA4 mRNA] (PMID 21673326)
- PON1 protein affects the reaction [the compound results in decreased expression of HK1 mRNA] (PMID 21673326)
- PON1 protein affects the reaction [the compound results in decreased expression of HK2 mRNA] (PMID 21673326)
- [the compound co-treated with Rimonabant co-treated with lipopolysaccharide, E coli O55-B5] results in increased expression of IFNG1 protein (PMID 36858108)
- [Corticosterone co-treated with the compound] results in increased expression of IL1B mRNA (PMID 29846716)
- the compound affects the reaction [Corticosterone affects the expression of IL1B mRNA] (PMID 28500787)
- Corticosterone inhibits the reaction [the compound results in decreased expression of IL6 mRNA] (PMID 29846716)
- the compound inhibits the reaction [Corticosterone results in decreased expression of IL6 mRNA] (PMID 29846716)
- PON1 protein affects the reaction [the compound results in decreased expression of INA mRNA] (PMID 21673326)
- PON1 protein affects the reaction [the compound results in decreased expression of LETM1 mRNA] (PMID 21673326)
- [Corticosterone co-treated with the compound] results in increased expression of LIF mRNA (PMID 28500787, 29846716)
- PON1 protein affects the reaction [the compound results in decreased expression of LIMK1 mRNA] (PMID 21673326)
- PON1 protein affects the reaction [the compound results in decreased expression of LMTK2 mRNA] (PMID 21673326)
- PON1 protein affects the reaction [the compound results in decreased expression of MAB21L2 mRNA] (PMID 21673326)
- PON1 protein affects the reaction [the compound results in increased expression of MAOA mRNA] (PMID 21673326)
- PON1 protein affects the reaction [the compound results in decreased expression of MAP1B mRNA] (PMID 21673326)
- PON1 protein affects the reaction [the compound results in increased expression of MFF mRNA] (PMID 21673326)
- PON1 protein affects the reaction [the compound results in increased expression of MGST1 mRNA] (PMID 21673326)
- PON1 protein affects the reaction [the compound results in increased expression of MTARC2 mRNA] (PMID 21673326)
- PON1 protein affects the reaction [the compound results in increased expression of MTX2 mRNA] (PMID 21673326)
- PON1 protein affects the reaction [the compound results in decreased expression of MUL1 mRNA] (PMID 21673326)
- PON1 protein affects the reaction [the compound results in decreased expression of MYLIP mRNA] (PMID 21673326)
- PON1 protein affects the reaction [the compound results in decreased expression of NAV1 mRNA] (PMID 21673326)
- PON1 protein affects the reaction [the compound results in decreased expression of NCAM1 mRNA] (PMID 21673326)
- NCEH1 protein results in decreased susceptibility to the compound (PMID 16978018)
- NCEH1 protein results in increased metabolism of the compound (PMID 16978018)
- PON1 protein affects the reaction [the compound results in increased expression of NDUFA1 mRNA] (PMID 21673326)
- PON1 gene mutant form affects the susceptibility to [the compound affects the expression of NDUFA3 mRNA] (PMID 21673326)
- PON1 gene mutant form affects the susceptibility to [the compound affects the expression of NDUFA5 mRNA] (PMID 21673326)
- PON1 gene mutant form affects the susceptibility to [the compound affects the expression of NDUFA6 mRNA] (PMID 21673326)
- PON1 protein affects the reaction [the compound results in increased expression of NDUFB11 mRNA] (PMID 21673326)
- PON1 protein affects the reaction [the compound results in increased expression of NDUFB2 mRNA] (PMID 21673326)
- PON1 protein affects the reaction [the compound results in increased expression of NDUFB3 mRNA] (PMID 21673326)
- PON1 protein affects the reaction [the compound results in increased expression of NDUFB4 mRNA] (PMID 21673326)
- PON1 protein affects the reaction [the compound results in increased expression of NDUFB5 mRNA] (PMID 21673326)
- PON1 protein affects the reaction [the compound results in increased expression of NDUFB6 mRNA] (PMID 21673326)
- PON1 protein affects the reaction [the compound results in increased expression of NDUFB8 mRNA] (PMID 21673326)
- PON1 protein affects the reaction [the compound results in increased expression of NDUFB9 mRNA] (PMID 21673326)
- PON1 protein affects the reaction [the compound results in increased expression of NDUFC2 mRNA] (PMID 21673326)
- PON1 protein affects the reaction [the compound results in increased expression of NDUFS4 mRNA] (PMID 21673326)
- PON1 protein affects the reaction [the compound results in increased expression of NDUFS6 mRNA] (PMID 21673326)
- PON1 protein affects the reaction [the compound results in increased expression of NDUFV2 mRNA] (PMID 21673326)
- PON1 protein affects the reaction [the compound results in decreased expression of NFASC mRNA] (PMID 21673326)
- PON1 protein affects the reaction [the compound results in increased expression of NLGN1 mRNA] (PMID 21673326)
- PON1 protein affects the reaction [the compound affects the expression of NLGN2 mRNA] (PMID 21673326)
- PON1 protein affects the reaction [the compound results in decreased expression of NLGN2 mRNA] (PMID 21673326)
- PON1 protein affects the reaction [the compound results in decreased expression of NLGN3 mRNA] (PMID 21673326)
- PON1 protein affects the reaction [the compound results in decreased expression of NOS1AP mRNA] (PMID 21673326)
- PON1 protein affects the reaction [the compound results in decreased expression of NRP2 mRNA] (PMID 21673326)
- PON1 protein affects the reaction [the compound results in increased expression of NRXN1 mRNA] (PMID 21673326)
- PON1 protein affects the reaction [the compound results in decreased expression of NRXN2 mRNA] (PMID 21673326)
- PON1 protein affects the reaction [the compound results in decreased expression of NSF mRNA] (PMID 21673326)
- Corticosterone promotes the reaction [the compound results in increased expression of OSM mRNA] (PMID 28500787)
- PON1 protein affects the reaction [the compound results in decreased expression of OXA1L mRNA] (PMID 21673326)
- PON1 protein affects the reaction [the compound results in decreased expression of PHYH mRNA] (PMID 21673326)
- PON1 protein affects the reaction [the compound results in decreased expression of PLXNA4 mRNA] (PMID 21673326)
- PON1 affects the susceptibility to [the compound co-treated with malaoxon] (PMID 19371602)
- PON1 gene affects the susceptibility to the compound (PMID 25070982)
- PON1 gene mutant form affects the susceptibility to [the compound affects the expression of COXFA4 mRNA] (PMID 21673326)
- PON1 gene mutant form affects the susceptibility to [the compound affects the expression of PON3 mRNA] (PMID 21673326)
- PON1 gene mutant form affects the susceptibility to [the compound affects the expression of RIMS4 mRNA] (PMID 21673326)
- PON1 gene mutant form affects the susceptibility to [the compound affects the expression of SH2B2 mRNA] (PMID 21673326)
- PON1 gene mutant form affects the susceptibility to [the compound affects the expression of SH3GLB1 mRNA] (PMID 21673326)
- PON1 gene mutant form affects the susceptibility to [the compound affects the expression of SUCLG1 mRNA] (PMID 21673326)
- PON1 gene mutant form affects the susceptibility to [the compound affects the expression of SYNJ2BP mRNA] (PMID 21673326)
- PON1 gene mutant form affects the susceptibility to [the compound affects the expression of TIMM17A mRNA] (PMID 21673326)
- PON1 gene mutant form affects the susceptibility to [the compound affects the expression of TIMM8A1 mRNA] (PMID 21673326)
- PON1 gene mutant form affects the susceptibility to [the compound affects the expression of WNT7A mRNA] (PMID 21673326)
- PON1 gene mutant form results in increased susceptibility to the compound (PMID 11022865)
- PON1 protein affects the reaction [the compound affects the expression of PPIL6 mRNA] (PMID 21673326)
- PON1 protein affects the reaction [the compound affects the expression of SYN2 mRNA] (PMID 21673326)
- PON1 protein affects the reaction [the compound results in decreased expression of PPFIA3 mRNA] (PMID 21673326)
- PON1 protein affects the reaction [the compound results in decreased expression of RET mRNA] (PMID 21673326)
- PON1 protein affects the reaction [the compound results in decreased expression of SEMA4A mRNA] (PMID 21673326)
- PON1 protein affects the reaction [the compound results in decreased expression of SEMA4D mRNA] (PMID 21673326)
- PON1 protein affects the reaction [the compound results in decreased expression of SEMA4F mRNA] (PMID 21673326)
- PON1 protein affects the reaction [the compound results in decreased expression of SEMA5A mRNA] (PMID 21673326)
- PON1 protein affects the reaction [the compound results in decreased expression of SEMA6A mRNA] (PMID 21673326)
- PON1 protein affects the reaction [the compound results in decreased expression of SHANK3 mRNA] (PMID 21673326)
- PON1 protein affects the reaction [the compound results in decreased expression of SLIT3 mRNA] (PMID 21673326)
- PON1 protein affects the reaction [the compound results in decreased expression of SPTB mRNA] (PMID 21673326)
- PON1 protein affects the reaction [the compound results in decreased expression of SPTBN1 mRNA] (PMID 21673326)
- PON1 protein affects the reaction [the compound results in decreased expression of STAT3 mRNA] (PMID 21673326)
- PON1 protein affects the reaction [the compound results in decreased expression of SYN1 mRNA] (PMID 21673326)
- PON1 protein affects the reaction [the compound results in decreased expression of SYN2 mRNA] (PMID 21673326)
- PON1 protein affects the reaction [the compound results in decreased expression of SYN3 mRNA] (PMID 21673326)
- PON1 protein affects the reaction [the compound results in decreased expression of SYT1 mRNA] (PMID 21673326)
- PON1 protein affects the reaction [the compound results in decreased expression of TNR mRNA] (PMID 21673326)
- PON1 protein affects the reaction [the compound results in decreased expression of TOMM34 mRNA] (PMID 21673326)
- PON1 protein affects the reaction [the compound results in decreased expression of TOMM40 mRNA] (PMID 21673326)
- PON1 protein affects the reaction [the compound results in decreased expression of TRPC5 mRNA] (PMID 21673326)
- PON1 protein affects the reaction [the compound results in decreased expression of UNC13A mRNA] (PMID 21673326)
- PON1 protein affects the reaction [the compound results in increased expression of PON2 mRNA] (PMID 21673326)
- PON1 protein affects the reaction [the compound results in increased expression of SEMA3A mRNA] (PMID 21673326)
- PON1 protein affects the reaction [the compound results in increased expression of SLC25A14 mRNA] (PMID 21673326)
- PON1 protein affects the reaction [the compound results in increased expression of SNAPIN mRNA] (PMID 21673326)
- PON1 protein affects the reaction [the compound results in increased expression of TIMM8B mRNA] (PMID 21673326)
- PON1 protein affects the reaction [the compound results in increased expression of TOMM20 mRNA] (PMID 21673326)
- PON1 protein affects the reaction [the compound results in increased expression of TOMM22 mRNA] (PMID 21673326)
- PON1 protein affects the reaction [the compound results in increased expression of UQCRC2 mRNA] (PMID 21673326)
- PON1 protein affects the reaction [the compound results in increased expression of UQCRH mRNA] (PMID 21673326)
- PON1 protein affects the reaction [the compound results in increased expression of VDAC3 mRNA] (PMID 21673326)
- PON1 protein affects the susceptibility to the compound (PMID 21673326)
- PON1 protein results in increased metabolism of the compound (PMID 23223497)
- PON1 results in decreased susceptibility to the compound (PMID 11022865)
- RELN gene affects the susceptibility to the compound (PMID 16783542)
- [Corticosterone co-treated with the compound] results in increased phosphorylation of STAT3 protein (PMID 28500787)
- [the compound co-treated with Bucladesine] results in increased activity of TGM2 protein (PMID 32749514)
- [Corticosterone co-treated with the compound] results in increased expression of TNF mRNA (PMID 29846716)
- Corticosterone promotes the reaction [the compound results in increased expression of TNF mRNA] (PMID 28500787)

Effects on cell and tissue processes:
- the compound results in decreased acetylcholine catabolic process, in Corpus Striatum (PMID 29846716)
- the compound results in decreased acetylcholine catabolic process, in Hippocampus (PMID 29846716)
- [the compound results in decreased acetylcholine catabolic process] which results in increased abundance of Acetylcholine, in Corpus Striatum (PMID 29846716)
- [the compound results in decreased acetylcholine catabolic process] which results in increased abundance of Acetylcholine, in Hippocampus (PMID 29846716)
- the compound results in increased activation of cysteine-type endopeptidase activity involved in apoptotic process, in Cerebral Cortex, Neural Stem Cells, Cells, Cultured (PMID 25841707)
- ACHE protein affects the reaction [the compound results in decreased axon extension], in Embryo, Mammalian, Sensory Receptor Cells (PMID 18076960)
- the compound results in decreased axon extension, in Embryo, Mammalian, Sensory Receptor Cells (PMID 18076960)
- the compound affects cell population proliferation, in Embryonic Stem Cells, Cell Line (PMID 25137620)
- the compound results in decreased cell population proliferation, in Neural Stem Cells, Cell Line (PMID 22634143)
- the compound results in decreased cellular metabolic process, in 3T3-L1 Cells (PMID 32017950)
- the compound affects dendritic spine development, in Brain (PMID 27364165)
- the compound affects dendritic spine organization, in Brain (PMID 27364165)
- the compound results in increased glutathione metabolic process, in Hippocampus, Cell Line (PMID 32651842)
- [the compound results in increased glutathione metabolic process] which results in decreased abundance of Glutathione, in Hippocampus, Cell Line (PMID 32651842)
- the compound affects hippocampal pyramidal neuron differentiation, in CA1 Region, Hippocampal (PMID 27364165)
- [Dietary Fats results in decreased insecticide metabolic process] which results in decreased chemical synthesis of the compound, in Microsomes, Liver (PMID 29097212)
- Acetylcysteine inhibits the reaction [the compound results in increased negative regulation of cell population proliferation], in Hippocampus, Cell Line (PMID 32651842)
- the compound results in increased negative regulation of cell population proliferation, in Hippocampus, Cell Line (PMID 32651842)
- the compound results in decreased neuron differentiation, in Brain, Neurons, Cell Line, Tumor (PMID 32749514)
- [Corticosterone co-treated with the compound] results in increased positive regulation of inflammatory response, in Corpus Striatum (PMID 29846716)

Compound: O,O-diethyl O-3,5,6-trichloro-2-pyridyl phosphate (MeSH C009618)
